6,6-kestotetraose (cpd25730) in ModelSEED biochemistry

formula C24H42O21, charge 0, mass 666.0; SMILES OC[C@H]1O[C@@](CO)(OC[C@H]2O[C@@](CO)(OC[C@H]3O[C@@](CO)(O[C@H]4O[C@H](CO)[C@@H](O)[C@H](O)[C@H]4O)[C@@H](O)[C@@H]3O)[C@@H](O)[C@@H]2O)[C@@H](O)[C@@H]1O; InChIKey OLSNVZYFDBPHML-DLQNOBSRSA-N

Synonyms: beta-D-fructofuranosyl-(2->6)-beta-D-fructofuranosyl-(2->6)-beta-D-fructofuranosyl alpha-D-glucopyranoside

MetaCyc CPD-9550; ChEBI 64836

Formed in:
- Sucrose + Levan n <=> beta-D-Glucose + 6,6-kestotetraose (rxn20032, EC 2.4.1.10)
- 6,6-kestotetraose [outside] <=> 6,6-kestotetraose [inside] (rxn29447)
- H+ [outside] + 6,6-kestotetraose [outside] <=> H+ [inside] + 6,6-kestotetraose [inside] (rxn29616)
- H2O [inside] + ATP [inside] + 6,6-kestotetraose [outside] => ADP [inside] + Phosphate [inside] + H+ [inside] + 6,6-kestotetraose [inside] (rxn29760)
- H+ [inside] + 6,6-kestotetraose [outside] <=> H+ [outside] + 6,6-kestotetraose [inside] (rxn29839)
- Sucrose + Levan n <=> D-Glucose + 6,6-kestotetraose (rxn47054)